AGPAT4-IT1 (Homo sapiens): relations recorded in Comparative Toxicogenomics Database
Pathway Commons computed the links between genes from records about chemicals. Many just mean that two genes share a chemical or a treatment in the cited papers.

AGPAT4-IT1 has its expression controlled by INS [PMID 28628672].
AGPAT4-IT1 is affected by 3-isobutyl-1-methyl-7H-xanthine [PMID 28628672]; 4,4'-sulfonyldiphenol [PMID 28628672]; atrazine [PMID 22378314]; benzene [PMID 19162166]; bisphenol A [PMID 28628672]; cisplatin [PMID 27392435]; copper(II) sulfate [PMID 19549813]; dexamethasone [PMID 28628672]; indometacin [PMID 28628672]; paracetamol [PMID 26690555]; propanal [PMID 26079696]; propofol [PMID 35238236].